Reaction: Threonate <-> H2O + 4-Hydroxy-2-oxobutanoic acid (SABIO-RK)

Spinacia oleracea: dihydroxy-acid dehydratase (EC 4.2.1.9). Source: Conversion of aldonic acids to their corresponding 2-keto-3-deoxy-analogs by the non-carbohydrate enzyme dihydroxy acid dehydratase (DHAD) (PMID 7648198).
  Threonate => 4-Hydroxy-2-oxobutanoic acid + H2O; tissue leaf; Km(Threonate) 0.00065 M, concentration(Threonate) 0.0001 to 0.01 M